Pathway figure: Translating genomic profiling to gastrointestinal cancer treatment
Paper: Translating genomic profiling to gastrointestinal cancer treatment. Kazuto Harada, et al. Future Oncol. 2017 Apr;12(10):919-934. PMC5348722, F2
Possible Homo sapiens genes, matched automatically to the figure's text: IGF2, EGFR, NRAS, KRAS, APC, PTEN, BRAF, SMAD4, CTNNB1, SMAD2, SMAD3, MTOR, MYC, FBXW7, ATR, ATM, TP53

Caption: Percentages of genetic change is described.
